RDN58-1 (SGD:S000006488)
Organism: Saccharomyces cerevisiae S288C
Type: Gene Ontology causal activity model

Annotated activities:
- RDN58-1 acts in cytoplasmic translation [PMID 10690410]
- RDN58-1 has structural constituent of ribosome [PMID 10690410]
Other statements:
- RDN58-1 (part of cytosolic large ribosomal subunit) [PMID 10690410]